Pathway figure: PHIPing along: Evolution of PHIP as a cancer biomarker and a target for therapy
Paper: PHIPing along: Evolution of PHIP as a cancer biomarker and a target for therapy. Mohammed Kashani-Sabet, et al. Oncotarget. 2018 Nov 16;9(90):36055-36056. PMC6281419, F1
Possible Homo sapiens genes, matched automatically to the figure's text: IGF1, IGF2, IGF1R, TLN1, IRS1, IRS2, PHIP, CCND1

Caption: . Involvement of PHIP in the IGF1R pathway.
